Organism: Nicotiana attenuata
Source: GreenCells
Tissue: corolla

Markers from single-cell data (lncRNA) (6):
- Nattenuata_ENSRNA049999559_T1
- Nattenuata_ENSRNA049997990_T1
- Nattenuata_ENSRNA049997053_T1
- Nattenuata_ENSRNA050025254_T1
- Nattenuata_ENSRNA050025876_T1
- Nattenuata_ENSRNA050025256_T1

Cell type: Pollen, corolla
